RIPK1
Organism: Homo sapiens

Complexes listed under this subunit:
1. RIPK1 x2 [PDB; PDB:7fd0, PDB:6r5f, PDB:5tx5, PDB:7xmk, PDB:8z93, PDB:7fcz, PDB:4neu, PDB:6c4d]